4-hydroxybenzoate,NADPH:oxygen oxidoreductase (1-hydroxylating, decarboxylating)
KEGG reaction R01299

Equation:
4-Hydroxybenzoate + Oxygen + NADPH + H+ <=> Hydroquinone + CO2 + NADP+ + H2O

Compounds:
H2O (C00001, H2O)
NADPH (C00005, C21H30N7O17P3)
NADP+ (C00006, C21H29N7O17P3)
Oxygen (C00007, O2)
CO2 (C00011, CO2)
H+ (C00080, H)
4-Hydroxybenzoate (C00156, C7H6O3)
Hydroquinone (C00530, C6H6O2)

Substrate-product pairs:
NADPH / NADP+ (RC00001)
4-Hydroxybenzoate / Hydroquinone (RC00115)

Pathways:
Benzoate degradation (map00362)
Microbial metabolism in diverse environments (map01120)

Enzymes:
4-hydroxybenzoate 1-hydroxylase (EC 1.14.13.64)

Comment:
NADH (see R01297)

Cross-references:
RHEA: 16388
